EC 3.1.3.4: phosphatidate phosphatase (BRENDA) (part 10 of 14)
Reaction: a 1,2-diacylglycerol 3-phosphate + H2O = a 1,2-diacyl-sn-glycerol + phosphate

Post-translational modification:
- glycoprotein (N-glycosylation); Drosophila melanogaster, Mus musculus, Rattus norvegicus, Homo sapiens [Brindley 2004]
- glycoprotein (glycosylation is not required for activity); Mus musculus [Zhang 2000]
- glycoprotein (the anionic and the cationic enzyme form are glycoproteins); Rattus norvegicus [Waggoner 1995]
- glycoprotein (the enzyme is partially N-glycosylated); Eimeria tenella [Guo 2015]
- glycoprotein (the glycosylation is not required for catalytic activity, no glycosylation of PRG-1); Mus musculus, Homo sapiens, Rattus norvegicus [Pyne 2004]
- glycoprotein (the two Mg2+-independent isoenzymes, PAP-2a and PAP-2b are glycoproteins); Homo sapiens [Kai 1997]
- phosphoprotein; Bos taurus, Saccharomyces cerevisiae, Tetrahymena thermophila [Pasquare 2008, Carman 2018, Park 2017, Pillai 2017]
- phosphoprotein (PAP PAH1 is a target for multiplec protein kinases, including cyclin-dependent kinase Cdk1, Pho85, and Dbf2-Mob1. PAP is phosphorylated by Cdk1 in a cell cycle-dependent manner, a purified phosphorylation-deficient Ser/Thr 3 Ala septuple mutant enzyme exhibits elevated PAP activity); Saccharomyces cerevisiae [Carman 2009a]
- phosphoprotein (Pah1p is phosphorylated in vivo, phosphorylation is required for the efficient transcriptional derepression of key enzymes involved in phospholipid biosynthesis, the phosphorylation-deficient Pah1p exhibits higher phosphatidic acid phosphatase-specific activity than the wild-type Pah1p, indicating that phosphorylation of Pah1p at residues S110, S114, S168, S602, T723, S744, and S748 controls phosphatidic production); Saccharomyces cerevisiae [O'Hara 2006]
- phosphoprotein (identification of fifteen phosphorylation sites by mass spectrometric analysis); Mus musculus [Harris 2007]
- phosphoprotein (insulin-stimulated phosphorylation sites in lipin-1 are at Ser106, Ser634, and Ser720); Mus musculus, Homo sapiens [Bou Khalil 2010]
- phosphoprotein (lipin is phosphorylated by human Dullard, a protein that participates in a unique phosphatase cascade regulating nuclear membrane biogenesis, and this cascade is conserved from yeast to mammals); Saccharomyces cerevisiae [Kim 2007]
- phosphoprotein (mitotic phosphorylation of lipin 1 inhibits its phosphatidic acid phosphatase activity); Homo sapiens [Grimsey 2008]
- phosphoprotein (mitotic phosphorylation of lipin 2 inhibits its phosphatidic acid phosphatase activity); Mus musculus [Grimsey 2008]
- phosphoprotein (phosphorylation at sites Ser110, Ser114, Ser168, Ser602, Thr723, Ser744, and Ser748 is managed by protein kinase-cyclin complex Pho85p-Pho80p. The phosphorylation of recombinant isoform Pah1p is time- and dose-dependent and dependent on the concentrations of ATP and Pah1p. Phosphorylation reduces the catalytic efficiency 6fold and reduces 3fold its interaction with liposomes. Alanine mutations of the seven sites ablates the inhibitory effect of phosphorylation. Loss of Pho85p-Pho80p phosphorylation reduces Pah1p abundance. Lack of Nem1p-Spo7p, the phosphatase complex that dephosphorylates Pah1p at the nuclear/endoplasmic reticulum membrane, stabilizes Pah1p abundance); Saccharomyces cerevisiae [Choi 2012]
- phosphoprotein (phosphorylation play an important role in modulation of enzyme activity, phosphorylation of lipin-1 influences its subcellular localization, dephosphorylation of lipin-1 in response to oleic acid and epinephrine); Homo sapiens [Reue 2008]
- phosphoprotein (phosphorylation plays an important role in modulation of enzyme activity, phosphorylation of lipin-1 and lipin-2 is associated with reduced PAP1 activity druing mitosis, phosphorylation of lipin-1, mainly at Ser106, influences its subcellular localization, dephosphorylation of lipin-1 in response to oleic acid and epinephrine); Mus musculus [Reue 2008]
- phosphoprotein (phosphorylation plays an important role in modulation of enzyme activity, phosphorylation of lipin-1 influences its subcellular localization, dephosphorylation of lipin-1 in response to oleic acid and epinephrine); Rattus norvegicus [Reue 2008]
- phosphoprotein (phosphorylation, e.g. by Nem1p, plays an important role in modulation of enzyme activity, overview); Saccharomyces cerevisiae [Reue 2008]
- phosphoprotein (residues Ser677, Ser769, Ser773, and Ser788 are major sites of phosphorylation by protein kinase C. Prephosphorylation with protein kinase C reduces Pah1p subsequent phosphorylation with protein kinase A and vice versa. Prephosphorylation with kinase Pho85p-Pho80p has an inhibitory effect on its subsequent phosphorylation with protein kinase C. Prephosphorylation with protein kinase C has no effect on the subsequent phosphorylation with Pho85p-Pho80p); Saccharomyces cerevisiae [Su 2014]
- phosphoprotein (reversible phosphorylation might play a role in enzyme regulation); Mus musculus, Homo sapiens, Rattus norvegicus [Pyne 2004]
- phosphoprotein (serine 106 residue of lipin-1 and lipin-2 is a major site of phosphorylation); Mus musculus [Gropler 2009]
- phosphoprotein (target of rapamycin complex TORC1 inhibits the function of phosphatidate phosphatase Pah1, to prevent the accumulation of triacylglycerol. TORC1 regulates Pah1 in part indirectly by controlling the phosphorylation status of Nem1 within the Pah1-activating, heterodimeric Nem1-Spo7 protein phosphatase module); Saccharomyces cerevisiae [Dubots 2014]
- phosphoprotein (the 45-kDa PA phosphatase is phosphorylated by protein kinase A, while the purified 104-kDa PA phosphatase is not a substrate, phosphorylation does not affect substrate binding but does alter the catalytic step in the reaction); Saccharomyces cerevisiae [Carman 1997]
- phosphoprotein (the enzyme is phosphorylated by cyclin-dependent kinase 1); Saccharomyces cerevisiae [Carman 2009b]
- phosphoprotein (the enzyme translocates from the cytosol to the nuclear/endoplasmic reticulum membrane through phosphorylation and dephosphorylation); Saccharomyces cerevisiae [Carman 2019b]
- proteolytic modification (the 91-kDa enzyme is a proteolysis product of a 104-kDa enzyme form, the 104-kDa PA phosphatase is not a precursor of the 45-kDa enzyme form); Saccharomyces cerevisiae [Carman 1997]
- sumoylation (isoforms lipin-1alpha and lipin-1beta undergo sumoylation on two consensus sumoylation sites); Mus musculus, Homo sapiens [Bou Khalil 2010]

Variants:
- LPP-1 overexpression mutant shows inhibited cell migration of embryonic fibroblasts by reduction of lysophosphatidic acid- and platelet-derived-growth-factor-induced activation of the p42/p44 MAPK pathway, overview; Mus musculus [Long 2006]
- LPP1 overexpressing fibroblasts show a severe inhibition of LPA-induced migration not mediated through the degradation of extracellular LPA in a woundhealing assay, overview; Mus musculus [Pilquil 2006]
- LPR1 variants containing non-conservative substitutions of Ser198 and His200 within the C2 motif and Arg246 from the C3 motif are strongly expressed in transient transfection experiments but fail to induce the formation of filopodia in HeLa cells. In contrast to wild-type LPR1, these mutant LPR1 proteins are exclusively localized to intracellular membranes. LPR1 C-term DELTA43 mutant, is incapable of generating new filopodia, but rather localizes to pre-existing endogenous protrusions extended by these cells. Subcellular distribution of mutant LPR1 C-term DELTA43 between the plasma membrane and intracellular membranes is highly comparable with that of wild-type LPR1; Homo sapiens [Sigal 2007]
- PAP-1 inhibition leads to the loss of cyclooxygenase 2 expression and PGE2 release; Mus musculus [Grkovich 2009]
- a lppepsilon1lppepsilon2 double knock-out mutant shows no significant changes in lipid composition; Arabidopsis thaliana [Nakamura 2007]
- a lppgamma homozygous mutant is isolated only under ectopic overexpression of LPPgamma, suggesting that loss of LPPgamma may cause lethal effect on plant viability; Arabidopsis thaliana [Nakamura 2007]
- a pah1DELTA deletion mutant shows a phenotype of temperature sensitivity, respiratory deficiency, nuclear/endoplasmic reticulum membrane expansion, derepression of INO1 expression, and alterations in lipid composition; Saccharomyces cerevisiae [Han 2007]
- construction of LPP3 or LPP1 knockout mice, the embryonic fibroblasts of these transgenic mice show diacylglycerol levels and reduced phosphatidic acid levels; Mus musculus [Pyne 2005]
- construction of a PAH1 mutant with reduced enzyme activity, the mutant grows more slowly and is temperature-sensitive at 37°C, mutant cells show increased phosphatidate levels compared to the wild-type cells, overview; Saccharomyces cerevisiae [Han 2006]
- construction of loss-of-function enzyme mutants by transposon mutagenesis, wild-type enzyme overexpression enhances retinal degeneration of the diacylglycerol kinase causing the rdgA phenotype, overview; Drosophila melanogaster [Garcia-Murillas 2006]
- construction of several mouse models overexpressing or lacking LPP isozymes, e.g. overexpression of LPP-1 leads to defects in fertility in female mice and to increased accumulation of diacylglycerol, LPP-2 knockout mice are fertile and viable, whereas LPP-3 knockout mice show a severe phenotype failing to form a chorio-allantoic placenta and yolk sac vasculature, in addition, mutant embryos show a shortening of the anterior-posterior axis, overview, introduction of LPP-1 into Drosophila melanogaster germ cells has no effect on the germ-cell-specific factor in vivo; Mus musculus [Brindley 2004]
- construction of transgenic mice overexpressing the enzyme, the phenotype includes reduced body size, birth weight, and abnormalities in fur growth, decreased number of hair follicles, disrupted hair structure, and impaired spermatogenesis, phospholipid levels of mutants compared to wild-type mice, overview, ERK1/2 activation is not affected by enzyme overexpression; Mus musculus [Yue 2004]
- gene Lpin1 is the mutated gene in the fatty liver dystrophy, fld, in mouse. The phenotypes associated with the pah1DELTA mutation, which also include slow growth, temperature sensitivity, and respiratory deficiency are specifically due to the loss of PAP activity. In addition, mice lacking lipin 1 exhibit peripheral neuropathy that is characterized by myelin degradation, Schwann cell dedifferentiation and proliferation, and a reduction in nerve conduction velocity, These effects are mediated through the MEK/ERK pathway that is activated by elevated levels of PA due to the loss of PAP activity; Mus musculus [Carman 2009a]
- generation of a pah1DELTA mutant, phenotype, overview; Saccharomyces cerevisiae [Carman 2009a]
- introduction of LPP-3 into Drosophila melanogaster germ cells causes aberrant migration and germ cell death; Homo sapiens [Brindley 2004]
- knock-down of LPPs in rat2 fibroblasts, phenotype, overview; Homo sapiens [Morris 2006]
- lipin-1 siRNA treatment of cells reduces the expression level of lipin-1, overview; Rattus norvegicus [Bou Khalil 2009]
- lipin-1-deficient fld mice show that lipin-1 accounts for all of the PAP1 activity in adipose tissue and skeletal muscle, targeted expression of lipin-1 in adipose tissue of transgenic mice leads to obesity, overview; Mus musculus [Reue 2008]
- lipin1-deficient mice show reduce fertility, phenotype, overview; Mus musculus [Gowri 2007]
- livers of fld mice lacking lipin 1 exhibit normal PAP-1 activity and a 20fold increase in triglyceride levels, while the hepatic content of phosphatidate is markedly diminished in fld mice. Other phospholipids derived from phosphatidate, phosphatidylglycerol and cardiolipin, are also depleted. Hepatic lipin 2 protein content is markedly increased by lipin 1 deficiency via a posttranscriptional mechanism; Mus musculus [Gropler 2009]
- livers of lipin-1-deficient mice exhibit normal PAP1 activity; Mus musculus [Donkor 2007]
- mutant lipin-1alpha lacking the serine-rich domain, is excluded from the nucleus; Mus musculus [Peterfy 2010]
- mutation of IL728FF does not affect the interaction with peroxisome proliferator-activated receptor gamma2; Mus musculus [Koh 2008]
- mutations of lipin-1 cause recurrent acute myoglobinuria, lipin-2 mutations are involved in human diseases such as cutaneous inflammation, osteomyelitis and dyserythropoietic anemia; Homo sapiens [Reue 2008]
- overexpression of LIPIN1 disturbs hepatic insulin signaling, knockdown of LIPIN1 ameliorates hyperglycemia and insulin resistance by reducing diacylglycerol and PKC3 activity in db/db mice. TORC2-mediated insulin resistance is partially rescued by concomitant knockdown of LIPIN1, overview; Mus musculus [Ryu 2009]
- pah1? mutants show a temperature sensitivity phenotype; Saccharomyces cerevisiae [Carman 2006]
- presqualene diphosphate phosphatase, i.e. PA-PSP, overexpression accelerates the synthesis of phosphatidylcholine and causes accumulation of triacylglycerol with concomitant decrease in the rate of phosphatidylinositol synthesis. Co-expression of human CTP:phosphocholine cytidylyltransferase-alpha with PA-PSP enhances the effect of PA-PSP on phosphatidylcholine levels, yet attenuates its effect on triacylglycerol, overview; Homo sapiens [Theofilopoulos 2008]
- removing the COOH-terminal 15 amino acids from lipin does not significantly affect PAP activity, whereas removing an additional 37 amino acids results in a striking reduction in activity. Deleting the entire CLIP domain by COOH-terminal truncation abolishes PAP activity. Deleting the NLIP domain dramatically decreases PAP activity; Mus musculus [Harris 2007]
- the activity of the lipin protein, in which the catalytic Asp in the HAD domain is mutated to Glu, is negligible, lipin 1-deficient fld/fld mice contain much less Mg2+-dependent phosphatidic acid phosphatase activity than tissues from wild type mice, fld phenotype, overview; Mus musculus [Harris 2007]
- D248T (site-directed mutagenesis, a monomeric, catalytically inactive mutant enzyme form); Drosophila melanogaster [Burnett 2004]
- D398E (catalytically inactive PAP enzymes with a mutation in a conserved NLIP domain residue fail to complement phenotypes caused by the pah1DELTA mutation); Mus musculus [Carman 2009a]
- D398E (inactive); Saccharomyces cerevisiae [Fakas 2011, Carman 2009b]
- D398E (site-directed mutagenesis, the mutant is almost inactive, the activity is independent of the substrate concentration, the mutant shows aberrant regulation of lipid composition); Saccharomyces cerevisiae [Han 2007]
- D398E (the mutant shows less than 0.1% compared to wild type enzyme); Saccharomyces cerevisiae [Jin 2015]
- D400E (catalytically inactive PAP enzymes with a mutation in a conserved NLIP domain residue fail to complement phenotypes caused by the pah1DELTA mutation); Mus musculus [Carman 2009a]
- D400E (inactive); Saccharomyces cerevisiae [Fakas 2011, Carman 2009b]
- D400E (site-directed mutagenesis, the mutant is almost inactive, the activity is independent of the substrate concentration, the mutant shows aberrant regulation of lipid composition); Saccharomyces cerevisiae [Han 2007]
- D400E (the mutant shows less than 0.1% compared to wild type enzyme); Saccharomyces cerevisiae [Jin 2015]
- D679 (mutation of the PAP motif, abolishes PAP activity); Mus musculus [Donkor 2009]
- D679E (mutation in lipin-1alpha, does not lead to a diminished sumoylation); Mus musculus [Liu 2009]
- D707E (inactive); Arabidopsis thaliana [Craddock 2015]
- D709E (inactive); Arabidopsis thaliana [Craddock 2015]
- D712E (catalytically inactive mutant); Mus musculus [Ren 2010]
- D712E (lacks enzymatic activity, does not affect the interaction of lipin 1 and PPARalpha, but eliminates the ability of lipin 1 to interact with nuclear factor of activated T-cells c4. Also fails to repress nuclear factor of activated T-cells c4 transcriptional activity); Mus musculus [Kim 2010]
- D712E/D714E catalytically inactive. Mutant binds to serine/threonine protein phosphatase-1 catalytic subunit to the same extent as wild-type; Homo sapiens [Kok 2014]
- F87A mutant based on non-phosphorylatable mutant, in which 21 serine/threonine residues are mutated to alanine. The additional mutation leads to n intermediate phenotype in binding to serine/threonine protein phosphatase-1 catalytic subunit; Homo sapiens [Kok 2014]
- G170A (38% of the dephosphorylation activity of the wild-type enzyme with lysophosphatidate as substrate); Mus musculus [Zhang 2000]
- G80R (catalytically inactive PAP enzymes with a mutation in a conserved NLIP domain residue fail to complement phenotypes caused by the pah1DELTA mutation); Mus musculus [Carman 2009a]
- G80R (inactive); Saccharomyces cerevisiae [Fakas 2011, Carman 2009b]
- G80R (site-directed mutagenesis, the mutant is almost inactive, the activity is independent of the substrate concentration, the mutant shows aberrant regulation of lipid composition); Saccharomyces cerevisiae [Han 2007]
- G84R (PAP activity is ca. 20% that of the wild-type enzyme); Mus musculus [Harris 2007]
- G84R (causes lipodystrophy. Mutated residue is a conserved glycine in the N-LIP domain required for enzymatic activity); Mus musculus [Siniossoglou 2009]
- G84R (mutation in lipin-1alpha, does not lead to a diminished sumoylation); Mus musculus [Liu 2009]
- G84R (site-directed mutagenesis, the mutant shows a 80% reduced activity compared to the wild-type lipin 1); Mus musculus [Harris 2007]
- H171L (2% of the dephosphorylation activity of the wild-type enzyme with lysophosphatidate as substrate); Mus musculus [Zhang 2000]
- H171L (site-directed mutagenesis of the C2 domain conserved amino acid residue leads to reduced activity of LPP1); Mus musculus [Long 2008]
- H223L (2% of the dephosphorylation activity of the wild-type enzyme with lysophosphatidate as substrate); Mus musculus [Zhang 2000]
- H223L (mutated in C3 domain, catalytically deficient Myc-tagged R127K LPP1 and FLAG-tagged H223L LPP1 can form oligomers); Cavia porcellus [Long 2008]
- H223L (site-directed mutagenesis of the C3 domain conserved amino acid residue leads to reduced activity of LPP1); Mus musculus [Long 2008]
- I233T (94% of the dephosphorylation activity of the wild-type enzyme with lysophosphatidate as substrate); Mus musculus [Zhang 2000]
- I67A/I69A mutant based on non-phosphorylatable mutant, in which 21 serine/threonine residues are mutated to alanine. The additional mutation leads to a decrase in binding to serine/threonine protein phosphatase-1 catalytic subunit; Homo sapiens [Kok 2014]
- I706F (lacks enzymatic activity, retains the ability to interact with and repress nuclear factor of activated T-cells c4 transcriptional activity); Mus musculus [Kim 2010]
- I707F (lacks enzymatic activity, retains the ability to interact with and repress nuclear factor of activated T-cells c4 transcriptional activity); Mus musculus [Kim 2010]
- I723F (lacks enzymatic activity, is unable to interact with nuclear factor of activated T-cells c4 and has no repressive effect on reporter gene activity); Mus musculus [Kim 2010]
- IL693FF (mutation of the coactivator motif, abolishes PAP activity); Mus musculus [Donkor 2009]
- K120R (5% of the dephosphorylation activity of the wild-type enzyme with lysophosphatidate as substrate); Mus musculus [Zhang 2000]
- K120R (site-directed mutagenesis of the C1 domain conserved amino acid residue leads to reduced activity of LPP1); Mus musculus [Long 2008]
- K566R/K596R (blocks lipin-1alpha sumoylation. In embryonic cortical neurons or SH-SY5Y clones, almost completely loses its nuclear localization compared to wild-type, although its cytoplasmic localization remains unchanged. Retains Mg2+-dependent phosphatase activity for phosphatidic acid (C8), but not for lysophosphatidic acid (C18:1)); Mus musculus [Liu 2009]
- K599R/K626R (lipin-1beta mutant, is not modified by SUMO-1 in an in vitro sumoylation reaction); Mus musculus [Liu 2009]
- L106S (85% of the dephosphorylation activity of the wild-type enzyme with lysophosphatidate as substrate); Mus musculus [Zhang 2000]
- L58A mutant based on non-phosphorylatable mutant, in which 21 serine/threonine residues are mutated to alanine. The additional mutation does not affect binding to serine/threonine protein phosphatase-1 catalytic subunit; Homo sapiens [Kok 2014]
- L724F (lacks enzymatic activity, is unable to interact with nuclear factor of activated T-cells c4 and has no repressive effect on reporter gene activity); Mus musculus [Kim 2010]
- L80A mutant based on non-phosphorylatable mutant, in which 21 serine/threonine residues are mutated to alanine. The additional mutation leads to n intermediate phenotype in binding to serine/threonine protein phosphatase-1 catalytic subunit; Homo sapiens [Kok 2014]
- mutation of the HVRF binding motif to HARA causes a decrease in binding to serine/threonine protein phosphatase-1 catalytic subunit, blocks nuclear localization and phosphatidate phosphatase activity; Homo sapiens [Kok 2014]
- N142Q (89% of the dephosphorylation activity of the wild-type enzyme with lysophosphatidate as substrate, mutation decreases the molecular weight by about 4000 Da); Mus musculus [Zhang 2000]
- N276Q (112% of the dephosphorylation activity of the wild-type enzyme with lysophosphatidate as substrate); Mus musculus [Zhang 2000]
- P128I (2% of the dephosphorylation activity of the wild-type enzyme with lysophosphatidate as substrate); Mus musculus [Zhang 2000]
- P128I (site-directed mutagenesis of the C1 domain conserved amino acid residue leads to reduced activity of LPP1); Mus musculus [Long 2008]
- R127K (2% of the dephosphorylation activity of the wild-type enzyme with lysophosphatidate as substrate); Mus musculus [Zhang 2000]
- R127K (mutated in C1 domain, catalytically deficient Myc-tagged R127K LPP1 and FLAG-tagged H223L LPP1 can form oligomers); Cavia porcellus [Long 2008]
- R127K (site-directed mutagenesis of the C1 domain conserved amino acid residue leads to reduced activity of LPP1); Mus musculus [Long 2008]
- R127K/H223L (negligible LPP1 activity, although each mutant is still able to form oligomers); Homo sapiens [Pyne 2009]
- R214K (knock-down of endogenous LPP2 in fibroblasts delays cyclin A accumulation and entry into S-phase of the cell cycle. Cells overexpressing LPP2(R214K)-GFP show no significant change in LPP activity); Homo sapiens [Morris 2006]
- R214K (site-directed mutagenesis); Homo sapiens [Morris 2006]
- R217K (2% of the dephosphorylation activity of the wild-type enzyme with lysophosphatidate as substrate); Mus musculus [Zhang 2000]
- R217K (inactive, mutant shows no decrease of lyso-phosphatidic acid-induced fibroblast migration); Rattus norvegicus [Pilquil 2006]
- R217K (site-directed mutagenesis of the C3 domain conserved amino acid residue leads to reduced activity of LPP1); Mus musculus [Long 2008]
- R217K (site-directed mutagenesis, inactive mutant); Mus musculus [Pilquil 2006]
- S106A (increases electrophoretic mobility of lipin but abolishes the shift in electrophoretic mobility produced by insulin); Mus musculus [Harris 2007]
- S110A (phosphorylation site mutant, mutation diminishes inhibitory effects of phosphorylation by Pho85p-Pho80p); Saccharomyces cerevisiae [Choi 2012]
- S110A/S114A/S168A/S602A/T723A/S744A/S748A (site-directed mutagenesis, phosphorylation of the mutant is completely abolished); Saccharomyces cerevisiae [O'Hara 2006]
- S114A (phosphorylation site mutant, mutation diminishes inhibitory effects of phosphorylation by Pho85p-Pho80p); Saccharomyces cerevisiae [Choi 2012]
- S168A (phosphorylation site mutant, mutation diminishes inhibitory effects of phosphorylation by Pho85p-Pho80p); Saccharomyces cerevisiae [Choi 2012]
- S168A/S602A/T723A/S744A/S748A (site-directed mutagenesis, the mutant shows reduce dphosphorylation); Saccharomyces cerevisiae [O'Hara 2006]
- S169T (0.4% of the dephosphorylation activity of the wild-type enzyme with lysophosphatidate as substrate); Mus musculus [Zhang 2000]
- S169T (site-directed mutagenesis of the C2 domain conserved amino acid residue leads to reduced activity of LPP1); Mus musculus [Long 2008]
- S602A (phosphorylation site mutant, mutation diminishes inhibitory effects of phosphorylation by Pho85p-Pho80p); Saccharomyces cerevisiae [Choi 2012]
- S724L (lipin-1 mutant); Mus musculus [Donkor 2009]
- S731D (PAP deficiency, does not result from impaired membrane association. Exhibits normal membrane localization); Mus musculus [Donkor 2009]
- S731L (lipin-2 mutant, protein expression at similar levels as the wild-type, thus lack of PAP activity is not related to reduced protein levels or protein stability. PAP deficiency does not result from impaired membrane association. Shows no reduction in membrane association, in multiple trials exhibits a trend toward increased membrane localization compared with wild-type lipin-2, particularly in the absence of oleate. Shows identical coactivator activity to wild-type lipin-1A and lipin-2); Mus musculus [Donkor 2009]

References:
[Carman 1997] Carman, G.M. Phosphatidate phosphatases and diacylglycerol pyrophosphate phosphatases in Saccharomyces cerevisiae and Escherichia coli (1997), Biochim. Biophys. Acta, 1348, 45-55.
[Kai 1997] Kai, M.; Wada, I.; Imai, S.; Sakane, F.; Kanoh, H. Cloning and characterization of two human isozymes of Mg2+-independent phosphatidic acid phosphatase (1997), J. Biol. Chem., 272, 24572-24578.
[Waggoner 1995] Waggoner, D.W.; Martin, A.; Dewald, J.; Gomez-Munoz, A.; Brindley, D.N. Purification and characterization of a novel plasma membrane phosphatidate phosphohydrolase from rat liver (1995), J. Biol. Chem., 270, 19422-19429.
[Zhang 2000] Zhang, Q.X.; Pilquil, C.S.; Dewald, J.; Berthiaume, L.G.; Brindley, D.N. Identification of structurally important domains of lipid phosphate phosphatase-1: implications for its sites of action (2000), Biochem. J., 345, 181-184.
[Long 2006] Long, J.S.; Yokoyama, K.; Tigyi, G.; Pyne, N.J.; Pyne, S. Lipid phosphate phosphatase-1 regulates lysophosphatidic acid- and platelet-derived-growth-factor-induced cell migration (2006), Biochem. J., 394, 495-500.
[Pyne 2005] Pyne, S.; Long, J.S.; Ktistakis, N.T.; Pyne, N.J. Lipid phosphate phosphatases and lipid phosphate signalling (2005), Biochem. Soc. Trans., 33, 1370-1374.
[Burnett 2004] Burnett, C.; Makridou, P.; Hewlett, L.; Howard, K. Lipid phosphate phosphatases dimerise, but this interaction is not required for in vivo activity (2004), BMC Biochem., 5, 2.
[Yue 2004] Yue, J.; Yokoyama, K.; Balazs, L.; Baker, D.L.; Smalley, D.; Pilquil, C.; Brindley, D.N.; Tigyi, G. Mice with transgenic overexpression of lipid phosphate phosphatase-1 display multiple organotypic deficits without alteration in circulating lysophosphatidate level (2004), Cell. Signal., 16, 385-399.
[Han 2006] Han, G.S.; Wu, W.I.; Carman, G.M. The Saccharomyces cerevisiae lipin homologue is a Mg2+-dependent phosphatidate phosphatase enzyme (2006), J. Biol. Chem., 281, 9210-9218.
[Brindley 2004] Brindley, D.N. Lipid phosphate phosphatases and related proteins: signaling functions in development, cell division, and cancer (2004), J. Cell. Biochem., 92, 900-912.
[Garcia-Murillas 2006] Garcia-Murillas, I.; Pettitt, T.; Macdonald, E.; Okkenhaug, H.; Georgiev, P.; Trivedi, D.; Hassan, B.; Wakelam, M.; Raghu, P. Iazaro encodes a lipid phosphate phosphohydrolase that regulates phosphatidylinositol turnover during Drosophila phototransduction (2006), Neuron, 49, 533-546.
[Pyne 2004] Pyne, S.; Kong, K.C.; Darroch, P.I. Lysophosphatidic acid and sphingosine 1-phosphate biology: the role of lipid phosphate phosphatases (2004), Semin. Cell Dev. Biol., 15, 491-501.
[Gowri 2007] Gowri, P.M.; Sengupta, S.; Bertera, S.; Katzenellenbogen, B.S. Lipin1 regulation by estrogen in uterus and liver: implications for diabetes and fertility (2007), Endocrinology, 148, 3685-3693.
[O'Hara 2006] O'Hara, L.; Han, G.S.; Peak-Chew, S.; Grimsey, N.; Carman, G.M.; Siniossoglou, S. Control of phospholipid synthesis by phosphorylation of the yeast lipin Pah1p/Smp2p Mg2+-dependent phosphatidate phosphatase (2006), J. Biol. Chem., 281, 34537-34548.
[Pilquil 2006] Pilquil, C.; Dewald, J.; Cherney, A.; Gorshkova, I.; Tigyi, G.; English, D.; Natarajan, V.; Brindley, D.N. Lipid phosphate phosphatase-1 regulates lysophosphatidate-induced fibroblast migration by controlling phospholipase D2-dependent phosphatidate generation (2006), J. Biol. Chem., 281, 38418-38429.
[Morris 2006] Morris, K.E.; Schang, L.M.; Brindley, D.N. Lipid phosphate phosphatase-2 activity regulates S-phase entry of the cell cycle in Rat2 fibroblasts (2006), J. Biol. Chem., 281, 9297-9306.
[Harris 2007] Harris, T.E.; Huffman, T.A.; Chi, A.; Shabanowitz, J.; Hunt, D.F.; Kumar, A.; Lawrence, J.C. Insulin controls subcellular localization and multisite phosphorylation of the phosphatidic acid phosphatase, lipin 1 (2007), J. Biol. Chem., 282, 277-286.
[Nakamura 2007] Nakamura, Y.; Tsuchiya, M.; Ohta, H. Plastidic phosphatidic acid phosphatases identified in a distinct subfamily of lipid phosphate phosphatases with prokaryotic origin (2007), J. Biol. Chem., 282, 29013-29021.
[Donkor 2007] Donkor, J.; Sariahmetoglu, M.; Dewald, J.; Brindley, D.N.; Reue, K. Three mammalian lipins act as phosphatidate phosphatases with distinct tissue expression patterns (2007), J. Biol. Chem., 282, 3450-3457.
[Han 2007] Han, G.S.; Siniossoglou, S.; Carman, G.M. The cellular functions of the yeast lipin homolog PAH1p are dependent on its phosphatidate phosphatase activity (2007), J. Biol. Chem., 282, 37026-37035.
[Sigal 2007] Sigal, Y.J.; Quintero, O.A.; Cheney, R.E.; Morris, A.J. Cdc42 and ARP2/3-independent regulation of filopodia by an integral membrane lipid-phosphatase-related protein (2007), J. Cell Sci., 120, 340-352.
[Kim 2007] Kim, Y.; Gentry, M.S.; Harris, T.E.; Wiley, S.E.; Lawrence, J.C.; Dixon, J.E. A conserved phosphatase cascade that regulates nuclear membrane biogenesis (2007), Proc. Natl. Acad. Sci. USA, 104, 6596-6601.
[Carman 2006] Carman, G.M.; Han, G.S. Roles of phosphatidate phosphatase enzymes in lipid metabolism (2006), Trends Biochem. Sci., 31, 694-699.
[Long 2008] Long, J.S.; Pyne, N.J.; Pyne, S. Lipid phosphate phosphatases form homo- and hetero-oligomers: catalytic competency, subcellular distribution and function (2008), Biochem. J., 411, 371-377.
[Theofilopoulos 2008] Theofilopoulos, S.; Lykidis, A.; Leondaritis, G.; Mangoura, D. Novel function of the human presqualene diphosphate phosphatase as a type II phosphatidate phosphatase in phosphatidylcholine and triacylglyceride biosynthesis pathways (2008), Biochim. Biophys. Acta, 1781, 731-742.
[Grkovich 2009] Grkovich, A.; Armando, A.; Quehenberger, O.; Dennis, E.A. TLR-4 mediated group IVA phospholipase A2 activation is phosphatidic acid phosphohydrolase 1 and protein kinase C dependent (2009), Biochim. Biophys. Acta, 1791, 975-982.
[Ryu 2009] Ryu, D.; Oh, K.J.; Jo, H.Y.; Hedrick, S.; Kim, Y.N.; Hwang, Y.J.; Park, T.S.; Han, J.S.; Choi, C.S.; Montminy, M.; Koo, S.H. TORC2 regulates hepatic insulin signaling via a mammalian phosphatidic acid phosphatase, LIPIN1 (2009), Cell Metab., 9, 240-251.
[Grimsey 2008] Grimsey, N.; Han, G.S.; OHara, L.; Rochford, J.J.; Carman, G.M.; Siniossoglou, S. Temporal and spatial regulation of the phosphatidate phosphatases lipin 1 and 2 (2008), J. Biol. Chem., 283, 29166-29174.
[Carman 2009a] Carman, G.M.; Han, G. Phosphatidic acid phosphatase, a key enzyme in the regulation of lipid synthesis (2009), J. Biol. Chem., 284, 2593-2597.
[Gropler 2009] Gropler, M.C.; Harris, T.E.; Hall, A.M.; Wolins, N.E.; Gross, R.W.; Han, X.; Chen, Z.; Finck, B.N. Lipin 2 is a liver-enriched phosphatidate phosphohydrolase enzyme that is dynamically regulated by fasting and obesity in mice (2009), J. Biol. Chem., 284, 6763-6772.
[Reue 2008] Reue, K.; Brindley, D.N. Thematic Review Series: Glycerolipids. Multiple roles for lipins/phosphatidate phosphatase enzymes in lipid metabolism (2008), J. Lipid Res., 49, 2493-2503.
[Bou Khalil 2009] Bou Khalil, M.; Sundaram, M.; Zhang, H.Y.; Links, P.H.; Raven, J.F.; Manmontri, B.; Sariahmetoglu, M.; Tran, K.; Reue, K.; Brindley, D.N.; Yao, Z. The level and compartmentalization of phosphatidate phosphatase-1 (lipin-1) control the assembly and secretion of hepatic VLDL (2009), J. Lipid Res., 50, 47-58.
[Pasquare 2008] Pasquare, S.J.; Salvador, G.A.; Giusto, N.M. Involvement of lysophosphatidic acid, sphingosine 1-phosphate and ceramide 1-phosphate in the metabolization of phosphatidic acid by lipid phosphate phosphatases in bovine rod outer segments (2008), Neurochem. Res., 33, 1205-1215.
[Pyne 2009] Pyne, S.; Lee, S.C.; Long, J.; Pyne, N.J. Role of sphingosine kinases and lipid phosphate phosphatases in regulating spatial sphingosine 1-phosphate signalling in health and disease (2009), Cell. Signal., 21, 14-21.
[Koh 2008] Koh, Y.K.; Lee, M.Y.; Kim, J.W.; Kim, M.; Moon, J.S.; Lee, Y.J.; Ahn, Y.H.; Kim, K.S. Lipin1 is a key factor for the maturation and maintenance of adipocytes in the regulatory network with CCAAT/enhancer-binding protein alpha and peroxisome proliferator-activated receptor gamma 2 (2008), J. Biol. Chem., 283, 34896-34906.
[Donkor 2009] Donkor, J.; Zhang, P.; Wong, S.; OLoughlin, L.; Dewald, J.; Kok, B.P.; Brindley, D.N.; Reue, K. A conserved serine residue is required for the phosphatidate phosphatase activity but not the transcriptional coactivator functions of lipin-1 and lipin-2 (2009), J. Biol. Chem., 284, 29968-29978.
[Peterfy 2010] Peterfy, M.; Harris, T.E.; Fujita, N.; Reue, K. Insulin-stimulated interaction with 14-3-3 promotes cytoplasmic localization of lipin-1 in adipocytes (2010), J. Biol. Chem., 285, 3857-3864.
[Kim 2010] Kim, H.B.; Kumar, A.; Wang, L.; Liu, G.H.; Keller, S.R.; Lawrence, J.C.; Finck, B.N.; Harris, T.E. Lipin 1 represses NFATc4 transcriptional activity in adipocytes to inhibit secretion of inflammatory factors (2010), Mol. Cell. Biol., 30, 3126-3139.
[Liu 2009] Liu, G.H.; Gerace, L. Sumoylation regulates nuclear localization of lipin-1alpha in neuronal cells (2009), PLoS ONE, 4, e7031.
[Siniossoglou 2009] Siniossoglou, S. Lipins, lipids and nuclear envelope structure (2009), Traffic, 10, 1181-1187.
[Bou Khalil 2010] Bou Khalil, M.; Blais, A.; Figeys, D.; Yao, Z. Lipin - The bridge between hepatic glycerolipid biosynthesis and lipoprotein metabolism (2010), Biochim. Biophys. Acta, 1801, 1249-1259.
[Fakas 2011] Fakas, S.; Qiu, Y.; Dixon, J.L.; Han, G.S.; Ruggles, K.V.; Garbarino, J.; Sturley, S.L.; Carman, G.M. Phosphatidate phosphatase activity plays key role in protection against fatty acid-induced toxicity in yeast (2011), J. Biol. Chem., 286, 29074-29085.
[Ren 2010] Ren, H.; Federico, L.; Huang, H.; Sunkara, M.; Drennan, T.; Frohman, M.; Smyth, S.; Morris, A. A phosphatidic acid binding/nuclear localization motif determines lipin1 function in lipid metabolism and adipogenesis (2010), Mol. Biol. Cell, 21, 3171-3181.
[Choi 2012] Choi, H.S.; Su, W.M.; Han, G.S.; Plote, D.; Xu, Z.; Carman, G.M. Pho85p-Pho80p phosphorylation of yeast Pah1p phosphatidate phosphatase regulates its activity, location, abundance, and function in lipid metabolism (2012), J. Biol. Chem., 287, 11290-11301.
[Kok 2014] Kok, B.P.; Skene-Arnold, T.D.; Ling, J.; Benesch, M.G.; Dewald, J.; Harris, T.E.; Holmes, C.F.; Brindley, D.N. Conserved residues in the N terminus of lipin-1 are required for binding to protein phosphatase-1c, nuclear translocation, and phosphatidate phosphatase activity (2014), J. Biol. Chem., 289, 10876-10886.
[Su 2014] Su, W.M.; Han, G.S.; Carman, G.M. Cross-talk phosphorylations by protein kinase C and Pho85p-Pho80p protein kinase regulate Pah1p phosphatidate phosphatase abundance in Saccharomyces cerevisiae (2014), J. Biol. Chem., 289, 18818-18830.
[Dubots 2014] Dubots, E.; Cottier, S.; Peli-Gulli, M.P.; Jaquenoud, M.; Bontron, S.; Schneiter, R.; De Virgilio, C. TORC1 regulates Pah1 phosphatidate phosphatase activity via the Nem1/Spo7 protein phosphatase complex (2014), PLoS ONE, 9, e104194.
[Carman 2018] Carman, G.M.; Han, G.S. Phosphatidate phosphatase regulates membrane phospholipid synthesis via phosphatidylserine synthase (2018), Adv. Biol. Regul., 67, 49-58 .
[Jin 2015] Jin, H.H.; Jiang, J.G. Phosphatidic acid phosphatase and diacylglycerol acyltransferase potential targets for metabolic engineering of microorganism oil (2015), J. Agric. Food Chem., 63, 3067-3077 .
[Carman 2009b] Carman, G.M.; Han, G.S. Phosphatidic acid phosphatase, a key enzyme in the regulation of lipid synthesis (2009), J. Biol. Chem., 284, 2593-2597 .
[Park 2017] Park, Y.; Han, G.S.; Carman, G.M. A conserved tryptophan within the WRDPLVDID domain of yeast Pah1 phosphatidate phosphatase is required for its in vivo function in lipid metabolism (2017), J. Biol. Chem., 292, 19580-19589 .
[Pillai 2017] Pillai, A.N.; Shukla, S.; Gautam, S.; Rahaman, A. Small phosphatidate phosphatase (TtPAH2) of Tetrahymena complements respiratory function and not membrane biogenesis function of yeast PAH1 (2017), J. Biosci., 42, 613-621 .
[Carman 2019b] Carman, G.M.; Han, G.S. Fat-regulating phosphatidic acid phosphatase a review of its roles and regulation in lipid homeostasis (2019), J. Lipid Res., 60, 2-6 .
[Craddock 2015] Craddock, C.P.; Adams, N.; Bryant, F.M.; Kurup, S.; Eastmond, P.J. Phosphatidic acid phosphohydrolase regulates phosphatidylcholine biosynthesis in Arabidopsis by phosphatidic acid-mediated activation of CTP phosphocholine cytidylyltransferase activity (2015), Plant Cell, 27, 1251-1264 .
[Guo 2015] Guo, A.; Cai, J.; Luo, X.; Zhang, S.; Hou, J.; Li, H.; Cai, X. Cloning and characterization of three Eimeria tenella lipid phosphate phosphatases (2015), PLoS ONE, 10, e122736 .